EC 2.7.11.2: [pyruvate dehydrogenase (acetyl-transferring)] kinase (BRENDA) (part 2 of 7)
Inhibitors (-) in Homo sapiens: Rapamycin (inhibits PDK2 and PDK4, has no effect on insulin-caused downregulation of the isozymes) [Abbot 2005]; ADP (product inhibition, synergistic with pyruvate) [Korotchkina 2004]; dihydrolipoic acid (inhibits the activity of PDK3 towards the reconstituted PD complex slightly, but the activity towards E1 alone completely, inhibition mechanism) [Korotchkina 2004]; pyruvamide is a poor inhibitor of PDK3 [Korotchkina 2004]; pyruvate (slight product inhibition, synergistic with ADP) [Korotchkina 2004]; R-lipoic acid (inhibits isozyme PDK3 activity in the reconstituted PD complex, but not towards E1 alone, inhibition mechanism) [Korotchkina 2004]; S-lipoic acid (inhibits isozyme PDK3 activity in the reconstituted PD complex, but not towards E1 alone, inhibition mechanism) [Korotchkina 2004]; high-fat diet with unaltered n-3 fatty acid levels leads to increase in PDK activity and decrease in PDH activity, high-fat diet with elevated levels of n-3 fatty acids attenuates the increase in PDH kinase activity and decreases PDH activity, overview [Turvey 2005]; ADP [Roche 2007]; AZD7545 (an amide of trifluoro-2-hydroxy-2-methylpropionic acid, a tight binding inhibitor) [Roche 2007]; compound K (an amide of trifluoro-2-hydroxy-2-methylpropionic acid, a tight binding inhibitor) [Roche 2007]; PDK2 inhibition mechanism, overview [Roche 2007]; Nov3r (an amide of trifluoro-2-hydroxy-2-methylpropionic acid, a tight binding inhibitor, a mimic of the acetyl-dihydrolipoyl group, inhibits PDK2) [Roche 2007]; Dichloroacetate (R114, S83, I157 and, to some extent, H115 are essential for DCA binding by PDHK, Y80 and D117 are required for the communication between the dichloroacetate-binding site and active site of PDHK2, overview) [Klyuyeva 2007]; ADP (binding kinetics,ATP or ADP plus pyruvate at low concentration of about 0.1 mM cause PDHK2 dimer to associate to a tetramer. These changes make major contributions to synergistic inhibition of PDHK2 activity by ADP and pyruvate, overview) [Hiromasa 2006]; Dichloroacetate (binding kinetics) [Hiromasa 2006]; pyruvate (binding kinetics,ATP or ADP plus pyruvate at low concentration of about 0.1 mM cause PDHK2 dimer to associate to a tetramer. These changes make major contributions to synergistic inhibition of PDHK2 activity by ADP and pyruvate, overview) [Hiromasa 2006]; Insulin (decreases the expression of the PDK4 gene, inhibits the induction of PDK4 by ERRalpha and ERRgamma) [Zhang 2006]; insulin downregulates expression of PDK4, but not of PDK2, after high-fat and control diets, but does not regulate the PDK4 protein [Chokkalingam 2007]
Inhibitors (-) in Homo sapiens: ADP (synergism with dichloroacetate) [Kato 2007]; AZD7545 (structural mechanisms for inhibition of pyruvate dehydrogenase kinase isozymes, binding structure analysis, overview, when the E2p/E3BP core is absent, AZD7545 stimulates scaffold-free basal PDK1 and PDK3 activities to 1.3fold and 10fold, respectively) [Kato 2007]; Dichloroacetate (synergism with ADP, binding promotes conformational changes at the active-site cleft, structural mechanisms for inhibition of pyruvate dehydrogenase kinase isozymes, binding structure analysis, overview) [Kato 2007]; radicicol (binding site structure, structural mechanisms for inhibition of pyruvate dehydrogenase kinase isozymes, binding structure analysis, overview) [Kato 2007]; 4-[4-(4-methoxyphenyl)-5-methyl-1H-pyrazol-3-yl]benzene-1,3-diol (inhibitor M77976 binds to the ATP-binding pocket of PDK4 and causes local conformational changes with complete disordering of the ATP lid. M77976 binding also leads to a large domain rearrangement that further expands the active-site cleft of PDK4 compared with the ADP- and AMPPNP-bound forms) [Kukimoto-Niino 2011]; radicicol [Kukimoto-Niino 2011, Meng 2014]; P53 (negatively regulates transcription of the pyruvate dehydrogenase kinase Pdk2) [Contractor 2012]; pyruvate (Pdk2-specific activity increases if acetyl-CoA and NADH levels increase, but decreases if pyruvate levels increase) [Contractor 2012]; Dichloroacetate (the PDK inhibitor restores pyruvate dehydrogenae activity and enhances glucose oxidation with beneficial molecular effects, i.e. downregulation of FOXO-1 and PDK4, and functional improvement,i.e. enhanced right ventricular function and exercise capacity) [Piao 2013]; inhibition of FGFR1 by a small molecule inhibitor TKI258 results in decreased tyrosine phosphorylation levels of GST-PDHK1 and reduced PDHK1 activity [Hitosugi 2011]; (4-benzylpiperidin-1-yl)[5-(5-chloro-2,4-dihydroxyphenyl)-4-(4-methoxyphenyl)-1,2-oxazol-3-yl]methanone [Meng 2014]; (E)-3-(5-(5-chloro-2,4-dihydroxyphenyl)-4-(4-hydroxyphenyl)-isoxazol-3-yl)-1-(4-(2-methoxyphenyl)piperazin-1-yl)prop-2-en-1-one [Meng 2014]; (E)-3-(5-(5-chloro-2,4-dihydroxyphenyl)-4-(4-hydroxyphenyl)-isoxazol-3-yl)-1-(4-(3,4-dichlorophenyl)piperazin-1-yl)prop-2-en-1-one [Meng 2014]; (E)-3-(5-(5-chloro-2,4-dihydroxyphenyl)-4-(4-hydroxyphenyl)-isoxazol-3-yl)-1-(4-(3-(trifluoromethyl)phenyl)piperazin-1-yl)prop-2-en-1-one [Meng 2014]; (E)-3-(5-(5-chloro-2,4-dihydroxyphenyl)-4-(4-hydroxyphenyl)-isoxazol-3-yl)-1-(4-(3-methoxyphenyl)piperazin-1-yl)prop-2-en-1-one [Meng 2014]
Inhibitors (-) in Homo sapiens: (E)-3-(5-(5-chloro-2,4-dihydroxyphenyl)-4-(4-hydroxyphenyl)-isoxazol-3-yl)-1-(4-(4-methoxyphenyl)piperazin-1-yl)prop-2-en-1-one [Meng 2014]; (E)-3-(5-(5-chloro-2,4-dihydroxyphenyl)-4-(4-hydroxyphenyl)-isoxazol-3-yl)-1-(4-(pyridin-2-yl)piperazin-1-yl)prop-2-en-1-one [Meng 2014]; (E)-3-(5-(5-chloro-2,4-dihydroxyphenyl)-4-(4-hydroxyphenyl)-isoxazol-3-yl)-1-(4-(pyrimidin-2-yl)piperazin-1-yl)prop-2-en-1-one [Meng 2014]; (E)-3-(5-(5-chloro-2,4-dihydroxyphenyl)-4-(4-methoxyphenyl)-isoxazol-3-yl)-1-(4-(2-methoxyphenyl)piperazin-1-yl)prop-2-en-1-one [Meng 2014]; (E)-3-(5-(5-chloro-2,4-dihydroxyphenyl)-4-(4-methoxyphenyl)-isoxazol-3-yl)-1-(4-(3,4-dichlorophenyl)piperazin-1-yl)prop-2-en-1-one [Meng 2014]; (E)-3-(5-(5-chloro-2,4-dihydroxyphenyl)-4-(4-methoxyphenyl)-isoxazol-3-yl)-1-(4-(3-(trifluoromethyl)phenyl)piperazin-1-yl)prop-2-en-1-one [Meng 2014]; (E)-3-(5-(5-chloro-2,4-dihydroxyphenyl)-4-(4-methoxyphenyl)-isoxazol-3-yl)-1-(4-(3-methoxyphenyl)piperazin-1-yl)prop-2-en-1-one [Meng 2014]; (E)-3-(5-(5-chloro-2,4-dihydroxyphenyl)-4-(4-methoxyphenyl)-isoxazol-3-yl)-1-(4-(4-methoxyphenyl)piperazin-1-yl)prop-2-en-1-one [Meng 2014]; (E)-3-(5-(5-chloro-2,4-dihydroxyphenyl)-4-(4-methoxyphenyl)-isoxazol-3-yl)-1-(4-(pyridin-2-yl)piperazin-1-yl)prop-2-en-1-one [Meng 2014]; (E)-3-(5-(5-chloro-2,4-dihydroxyphenyl)-4-(4-methoxyphenyl)-isoxazol-3-yl)-1-(4-(pyrimidin-2-yl)piperazin-1-yl)prop-2-en-1-one [Meng 2014]; (E)-3-(5-(5-chloro-2,4-dihydroxyphenyl)-4-(4-methoxyphenyl)-isoxazol-3-yl)-1-(4-phenylpiperazin-1-yl)prop-2-en-1-one [Meng 2014]; 4-[[5-(5-chloro-2,4-dihydroxyphenyl)-4-(4-methoxyphenyl)-1,2-oxazole-3-carbonyl]amino]-N-ethylpiperidine-1-carboxamide [Meng 2014]; 5-(5-chloro-2,4-dihydroxyphenyl)-4-(4-methoxyphenyl)-N-(pyridin-4-yl)-1,2-oxazole-3-carboxamide [Meng 2014]; 5-(5-chloro-2,4-dihydroxyphenyl)-4-(4-methoxyphenyl)-N-[1-(2-methylpropyl)piperidin-4-yl]-1,2-oxazole-3-carboxamide [Meng 2014]; 5-(5-chloro-2,4-dihydroxyphenyl)-4-(4-methoxyphenyl)-N-[1-[(4-methoxyphenyl)methyl]piperidin-4-yl]-1,2-oxazole-3-carboxamide [Meng 2014]; 5-(5-chloro-2,4-dihydroxyphenyl)-4-(4-methoxyphenyl)-N-[1-[(pyridin-4-yl)methyl]piperidin-4-yl]-1,2-oxazole-3-carboxamide [Meng 2014]; 5-(5-chloro-2,4-dihydroxyphenyl)-N-ethyl-4-(4-methoxyphenyl)-1,2-oxazole-3-carboxamide [Meng 2014]; 5-(5-chloro-2,4-dihydroxyphenyl)-N-ethyl-4-[4-[(morpholin-4-yl)methyl]phenyl]-1,2-oxazole-3-carboxamide [Meng 2014]; 5-(5-chloro-2,4-dihydroxyphenyl)-N-[(2,4-dichlorophenyl)methyl]-4-(4-methoxyphenyl)-1,2-oxazole-3-carboxamide [Meng 2014]
Inhibitors (-) in Homo sapiens: 5-(5-chloro-2,4-dihydroxyphenyl)-N-[1-(cyclopropylmethyl)piperidin-4-yl]-4-(4-methoxyphenyl)-1,2-oxazole-3-carboxamide [Meng 2014]; 5-(5-chloro-2,4-dihydroxyphenyl)-N-[1-[(2,4-dichlorophenyl)methyl]piperidin-4-yl]-4-(4-methoxyphenyl)-1,2-oxazole-3-carboxamide [Meng 2014]; 5-(5-chloro-2,4-dihydroxyphenyl)-N-[4-(dimethylamino)phenyl]-4-(4-methoxyphenyl)-1,2-oxazole-3-carboxamide [Meng 2014]; AUY922 [Meng 2014]; AZD7545 [Meng 2014]; M77976 [Meng 2014]; methyl 4-[[5-(5-chloro-2,4-dihydroxyphenyl)-4-(4-methoxyphenyl)-1,2-oxazole-3-carbonyl]amino]piperidine-1-sulfinate [Meng 2014]; N-(1-acetylpiperidin-4-yl)-5-(5-chloro-2,4-dihydroxyphenyl)-4-(4-methoxyphenyl)-1,2-oxazole-3-carboxamide [Meng 2014]; N-(1-benzylpiperidin-4-yl)-5-(5-chloro-2,4-dihydroxyphenyl)-4-(4-methoxyphenyl)-1,2-oxazole-3-carboxamide [Meng 2014]; Nov3r [Meng 2014]; 2-[5-[(2S)-1-benzylpiperidin-2-yl]-3-(oxan-4-yl)-1H-1,2,4-triazol-1-yl]ethan-1-ol (93.7% inhibition at 0.01 mM) [Guo 2019]; 4-[[(3S)-3-(2-hydroxyethyl)-4-(3-methylbut-2-en-1-yl)piperazin-1-yl]methyl]-1,5-dimethyl-2-phenyl-1,2-dihydro-3H-pyrazol-3-one (86.4% inhibition at 0.01 mM) [Guo 2019]; 5-[(1,3-benzodioxol-5-yloxy)methyl]-N-(imidazo[1,2-a]pyridin-3-ylmethyl)-N-methyl-1H-pyrazole-3-carboxamide (95.6% inhibition at 0.01 mM) [Guo 2019]; dichloroacetophenone [Guo 2019]; N-butyl-3-(2-hydroxyphenyl)-N-(pyridin-4-ylmethyl)-1H-pyrazole-5-carboxamide (89.6% inhibition at 0.01 mM) [Guo 2019]
Ki in Homo sapiens: inhibition kinetics [Bao 2004]; 0.0031 mM for adenosine 5'-[beta,gamma-imido]triphosphate (pH 7.4, 30°C, versus ATP) [Bao 2004]; 0.14-0.52 mM for ADP (pH 7.4, 30°C, versus ATP, dependent on the assay conditions concerning buffer composition, overview) [Bao 2004]; dichloroacetate inhibition kinetics and EC50 values with wild-type and mutant PDHK2s [Klyuyeva 2007]
IC50 in Homo sapiens: 0.013 mM for Dichloroacetate (recombinant isozyme PDHK2 mutant I157A) [Klyuyeva 2007]; 1.2 mM for Dichloroacetate (recombinant isozyme PDHK2 mutant R112A) [Klyuyeva 2007]; 1.7 mM for Dichloroacetate (recombinant isozyme PDHK2 mutant R154A) [Klyuyeva 2007]; 2 mM for Dichloroacetate (recombinant isozyme PDHK2 mutant R158A) [Klyuyeva 2007]; 2.3 mM for Dichloroacetate (recombinant wild-type isozyme PDHK2) [Klyuyeva 2007]; 2.7 mM for Dichloroacetate (recombinant isozyme PDHK2 mutant I161A) [Klyuyeva 2007]; 8.4 mM for Dichloroacetate (recombinant isozyme PDHK2 mutant H115A) [Klyuyeva 2007]; 17.1 mM for Dichloroacetate (recombinant isozyme PDHK2 mutant L53A) [Klyuyeva 2007]; 17.9 mM for Dichloroacetate (recombinant isozyme PDHK2 mutant I111A) [Klyuyeva 2007]; 0.087 mM for AZD7545 (pH 7.5, 25°C, inhibition of isozyme PDK1) [Kato 2007]; 0.23 mM for radicicol (pH 7.5, 25°C, inhibition of isozyme PDK1) [Kato 2007]; 0.4 mM for radicicol (pH 7.5, 25°C, inhibition of isozyme PDK3) [Kato 2007]; 0.6 mM for AZD7545 (pH 7.5, 25°C, inhibition of isozyme PDK3) [Kato 2007]; 0.29 mM for Dichloroacetate (wild-type enzyme, apparent IC50 for basal activity) [Li 2009]; 0.48 mM for Dichloroacetate (wild-type enzyme, apparent IC50 for E2p/E3BP-dependent activity) [Li 2009]; 3.04 mM for Dichloroacetate (mutant Y145F, apparent IC50 for basal activity) [Li 2009]; 3.24 mM for Dichloroacetate (mutant Y145F, apparent IC50 for E2p/E3BP-dependent activity) [Li 2009]; 35.3 mM for Dichloroacetate (mutant D382A/W383A, apparent IC50 for E2p/E3BP-dependent activity) [Li 2009]; 37.9 mM for Dichloroacetate (mutant D382A/W383A, apparent IC50 for basal activity) [Li 2009]; 86.3 mM for Dichloroacetate (mutant Y145F/R149A, apparent IC50 for E2p/E3BP-dependent activity) [Li 2009]; 98.7 mM for Dichloroacetate (mutant R149A, apparent IC50 for basal activity) [Li 2009]; 102 mM for Dichloroacetate (mutant Y145F/R149A, apparent IC50 for basal activity) [Li 2009]; 108 mM for Dichloroacetate (mutant R149A, apparent IC50 for E2p/E3BP-dependent activity) [Li 2009]; 0.648 mM for 4-[4-(4-methoxyphenyl)-5-methyl-1H-pyrazol-3-yl]benzene-1,3-diol (pH 8.0, temperature not specified in the publication) [Kukimoto-Niino 2011]; 1.079 mM for radicicol (pH 8.0, temperature not specified in the publication) [Kukimoto-Niino 2011]; 0.000017 mM for 5-(5-chloro-2,4-dihydroxyphenyl)-4-(4-methoxyphenyl)-N-[1-[(4-methoxyphenyl)methyl]piperidin-4-yl]-1,2-oxazole-3-carboxamide (pH and temperature not specified in the publication) [Meng 2014]
IC50 in Homo sapiens: 0.000025 mM for N-(1-benzylpiperidin-4-yl)-5-(5-chloro-2,4-dihydroxyphenyl)-4-(4-methoxyphenyl)-1,2-oxazole-3-carboxamide (pH and temperature not specified in the publication) [Meng 2014]; 0.000028 mM for 5-(5-chloro-2,4-dihydroxyphenyl)-N-[1-(cyclopropylmethyl)piperidin-4-yl]-4-(4-methoxyphenyl)-1,2-oxazole-3-carboxamide (pH and temperature not specified in the publication) [Meng 2014]; 0.000059 mM for 5-(5-chloro-2,4-dihydroxyphenyl)-4-(4-methoxyphenyl)-N-[1-[(pyridin-4-yl)methyl]piperidin-4-yl]-1,2-oxazole-3-carboxamide (pH and temperature not specified in the publication) [Meng 2014]; 0.000068 mM for 5-(5-chloro-2,4-dihydroxyphenyl)-4-(4-methoxyphenyl)-N-[1-(2-methylpropyl)piperidin-4-yl]-1,2-oxazole-3-carboxamide (pH and temperature not specified in the publication) [Meng 2014]; 0.00013 mM for methyl 4-[[5-(5-chloro-2,4-dihydroxyphenyl)-4-(4-methoxyphenyl)-1,2-oxazole-3-carbonyl]amino]piperidine-1-sulfinate (pH and temperature not specified in the publication) [Meng 2014]; 0.00015 mM for 4-[[5-(5-chloro-2,4-dihydroxyphenyl)-4-(4-methoxyphenyl)-1,2-oxazole-3-carbonyl]amino]-N-ethylpiperidine-1-carboxamide (pH and temperature not specified in the publication) [Meng 2014]; 0.00016 mM for 5-(5-chloro-2,4-dihydroxyphenyl)-N-[1-[(2,4-dichlorophenyl)methyl]piperidin-4-yl]-4-(4-methoxyphenyl)-1,2-oxazole-3-carboxamide (pH and temperature not specified in the publication) [Meng 2014]; 0.00021 mM for N-(1-acetylpiperidin-4-yl)-5-(5-chloro-2,4-dihydroxyphenyl)-4-(4-methoxyphenyl)-1,2-oxazole-3-carboxamide (pH and temperature not specified in the publication) [Meng 2014]; 0.00038 mM for 5-(5-chloro-2,4-dihydroxyphenyl)-N-[4-(dimethylamino)phenyl]-4-(4-methoxyphenyl)-1,2-oxazole-3-carboxamide (pH and temperature not specified in the publication) [Meng 2014]; 0.000491 mM for (E)-3-(5-(5-chloro-2,4-dihydroxyphenyl)-4-(4-methoxyphenyl)-isoxazol-3-yl)-1-(4-(3-methoxyphenyl)piperazin-1-yl)prop-2-en-1-one (pH and temperature not specified in the publication) [Meng 2014]; 0.000521 mM for (E)-3-(5-(5-chloro-2,4-dihydroxyphenyl)-4-(4-hydroxyphenyl)-isoxazol-3-yl)-1-(4-(pyrimidin-2-yl)piperazin-1-yl)prop-2-en-1-one (pH and temperature not specified in the publication) [Meng 2014]; 0.000557 mM for (E)-3-(5-(5-chloro-2,4-dihydroxyphenyl)-4-(4-methoxyphenyl)-isoxazol-3-yl)-1-(4-(4-methoxyphenyl)piperazin-1-yl)prop-2-en-1-one (pH and temperature not specified in the publication) [Meng 2014]; 0.00058 mM for 5-(5-chloro-2,4-dihydroxyphenyl)-4-(4-methoxyphenyl)-N-(pyridin-4-yl)-1,2-oxazole-3-carboxamide (pH and temperature not specified in the publication) [Meng 2014]
IC50 in Homo sapiens: 0.000604 mM for (E)-3-(5-(5-chloro-2,4-dihydroxyphenyl)-4-(4-hydroxyphenyl)-isoxazol-3-yl)-1-(4-(2-methoxyphenyl)piperazin-1-yl)prop-2-en-1-one (pH and temperature not specified in the publication) [Meng 2014]; 0.00061 mM for 5-(5-chloro-2,4-dihydroxyphenyl)-N-ethyl-4-(4-methoxyphenyl)-1,2-oxazole-3-carboxamide (pH and temperature not specified in the publication) [Meng 2014]; 0.00061 mM for 5-(5-chloro-2,4-dihydroxyphenyl)-N-[(2,4-dichlorophenyl)methyl]-4-(4-methoxyphenyl)-1,2-oxazole-3-carboxamide (pH and temperature not specified in the publication) [Meng 2014]; 0.000776 mM for (E)-3-(5-(5-chloro-2,4-dihydroxyphenyl)-4-(4-hydroxyphenyl)-isoxazol-3-yl)-1-(4-(3-methoxyphenyl)piperazin-1-yl)prop-2-en-1-one (pH and temperature not specified in the publication) [Meng 2014]; 0.000845 mM for (E)-3-(5-(5-chloro-2,4-dihydroxyphenyl)-4-(4-methoxyphenyl)-isoxazol-3-yl)-1-(4-(2-methoxyphenyl)piperazin-1-yl)prop-2-en-1-one (pH and temperature not specified in the publication) [Meng 2014]; 0.000878 mM for (E)-3-(5-(5-chloro-2,4-dihydroxyphenyl)-4-(4-hydroxyphenyl)-isoxazol-3-yl)-1-(4-(pyridin-2-yl)piperazin-1-yl)prop-2-en-1-one (pH and temperature not specified in the publication) [Meng 2014]; 0.00095 mM for 5-(5-chloro-2,4-dihydroxyphenyl)-N-ethyl-4-[4-[(morpholin-4-yl)methyl]phenyl]-1,2-oxazole-3-carboxamide (pH and temperature not specified in the publication) [Meng 2014]; 0.000952 mM for (E)-3-(5-(5-chloro-2,4-dihydroxyphenyl)-4-(4-hydroxyphenyl)-isoxazol-3-yl)-1-(4-(4-methoxyphenyl)piperazin-1-yl)prop-2-en-1-one (pH and temperature not specified in the publication) [Meng 2014]; 0.00105 mM for (E)-3-(5-(5-chloro-2,4-dihydroxyphenyl)-4-(4-methoxyphenyl)-isoxazol-3-yl)-1-(4-(pyridin-2-yl)piperazin-1-yl)prop-2-en-1-one (pH and temperature not specified in the publication) [Meng 2014]; 0.00107 mM for (E)-3-(5-(5-chloro-2,4-dihydroxyphenyl)-4-(4-methoxyphenyl)-isoxazol-3-yl)-1-(4-(pyrimidin-2-yl)piperazin-1-yl)prop-2-en-1-one (pH and temperature not specified in the publication) [Meng 2014]; 0.001417 mM for (E)-3-(5-(5-chloro-2,4-dihydroxyphenyl)-4-(4-hydroxyphenyl)-isoxazol-3-yl)-1-(4-(3,4-dichlorophenyl)piperazin-1-yl)prop-2-en-1-one (pH and temperature not specified in the publication) [Meng 2014]; 0.001916 mM for (E)-3-(5-(5-chloro-2,4-dihydroxyphenyl)-4-(4-methoxyphenyl)-isoxazol-3-yl)-1-(4-phenylpiperazin-1-yl)prop-2-en-1-one (pH and temperature not specified in the publication) [Meng 2014]; 0.002369 mM for (E)-3-(5-(5-chloro-2,4-dihydroxyphenyl)-4-(4-methoxyphenyl)-isoxazol-3-yl)-1-(4-(3-(trifluoromethyl)phenyl)piperazin-1-yl)prop-2-en-1-one (pH and temperature not specified in the publication) [Meng 2014]
IC50 in Homo sapiens: 0.002949 mM for (E)-3-(5-(5-chloro-2,4-dihydroxyphenyl)-4-(4-hydroxyphenyl)-isoxazol-3-yl)-1-(4-(3-(trifluoromethyl)phenyl)piperazin-1-yl)prop-2-en-1-one (pH and temperature not specified in the publication) [Meng 2014]; 0.004306 mM for (E)-3-(5-(5-chloro-2,4-dihydroxyphenyl)-4-(4-methoxyphenyl)-isoxazol-3-yl)-1-(4-(3,4-dichlorophenyl)piperazin-1-yl)prop-2-en-1-one (pH and temperature not specified in the publication) [Meng 2014]; 0.01 mM for (4-benzylpiperidin-1-yl)[5-(5-chloro-2,4-dihydroxyphenyl)-4-(4-methoxyphenyl)-1,2-oxazol-3-yl]methanone (IC50 above 0.01 mM, pH and temperature not specified in the publication) [Meng 2014]; 0.0113 mM for AUY922 (pH and temperature not specified in the publication) [Meng 2014]; 0.0059 mM for 2-[5-[(2S)-1-benzylpiperidin-2-yl]-3-(oxan-4-yl)-1H-1,2,4-triazol-1-yl]ethan-1-ol (enzyme from A-549 cells, pH and temperature not specified in the publication) [Guo 2019]; 0.0076 mM for 2-[5-[(2S)-1-benzylpiperidin-2-yl]-3-(oxan-4-yl)-1H-1,2,4-triazol-1-yl]ethan-1-ol (enzyme from NCI-H1650 cells, pH and temperature not specified in the publication) [Guo 2019]; 0.0157 mM for 5-[(1,3-benzodioxol-5-yloxy)methyl]-N-(imidazo[1,2-a]pyridin-3-ylmethyl)-N-methyl-1H-pyrazole-3-carboxamide (enzyme from NCI-H1650 cells, pH and temperature not specified in the publication) [Guo 2019]; 0.0178 mM for 5-[(1,3-benzodioxol-5-yloxy)methyl]-N-(imidazo[1,2-a]pyridin-3-ylmethyl)-N-methyl-1H-pyrazole-3-carboxamide (enzyme from A-549 cells, pH and temperature not specified in the publication) [Guo 2019]
KM in Homo sapiens: 0.006 mM for ATP (isozyme PDK2, 30°C, pH 7.3, MOPS-K+ buffer) [Baker 2000]; 0.006 mM for ATP (isozyme PDK3, 30°C, pH 7.3, Tris-HEPES buffer) [Baker 2000]; 0.013 mM for ATP (isozyme PDK3, 30°C, pH 7.3, MOPS-K+ buffer) [Baker 2000]; 0.023 mM for ATP (isozyme PDK2, 30°C, pH 7.3, Tris-HEPES buffer) [Baker 2000]; 0.029 mM for ATP (isozyme PDK3, 30°C, pH 7.3, phosphate buffer) [Baker 2000]; 0.04 mM for ATP (isozyme PDK2, 30°C, pH 7.3, phosphate buffer) [Baker 2000]; kinetics [Bao 2004]; 0.0077 mM for ATP (pH 7.4, 30°C, with oxidized E2) [Bao 2004]; 0.0109 mM for ATP (pH 7.4, 30°C, with oxidized E2, in presence of NADH/NAD+) [Bao 2004]; 0.0113 mM for ATP (pH 7.4, 30°C, with oxidized E2, in presence of 2 mM DTT) [Bao 2004]; 0.025-0.22 mM for ATP (pH 7.4, 30°C, PDK2, with substrate E2-bound E1, dependent on the assay conditions concerning buffer composition, overview) [Bao 2004]; 0.039 mM for ATP (pH 7.4, 30°C, with reduced E2) [Bao 2004]; 0.047 mM for ATP (pH 7.4, 30°C, with reduced E2, in presence of NADH/NAD+) [Bao 2004]; 1.16 mM for ATP (pH 7.4, 30°C, with reduced E2, in presence of NADH/NAD+ and acetyl-CoA) [Bao 2004]; dissociation constants for ADP and ATP binding, L2 binding increases affinities for both ADP and ATP [Kato 2005]; kinetics and thermodynamics of PDK binding to L2 within the pyruvate dehydrogenase complex [Tso 2006]
kcat in Homo sapiens: 0.12 s-1 for ATP (pH 7.4, 30°C, with oxidized E2) [Bao 2004]; 0.17 s-1 for ATP (pH 7.4, 30°C, with oxidized E2, in presence of 2 mM DTT) [Bao 2004]; 0.21 s-1 for ATP (pH 7.4, 30°C, with oxidized E2, in presence of NADH/NAD+) [Bao 2004]; 0.9-4.7 s-1 for ATP (pH 7.4, 30°C, PDK2, with substrate E2-bound E1, dependent on the assay conditions concerning buffer composition, overview) [Bao 2004]; 0.91 s-1 for ATP (pH 7.4, 30°C, with reduced E2) [Bao 2004]; 1.3 s-1 for ATP (pH 7.4, 30°C, with reduced E2, in presence of NADH/NAD+) [Bao 2004]; 3.15 s-1 for ATP (pH 7.4, 30°C, with reduced E2, in presence of NADH/NAD+ and acetyl-CoA) [Bao 2004]; 0.0014 s-1 for pyruvate dehydrogenase (PDK activity in skeletal muscle after short 10 min or no exercise) [Watt 2004]; 0.0032 s-1 for pyruvate dehydrogenase (PDK activity in skeletal muscle after prolonged exercise of 240 min) [Watt 2004]
Specific activity in Homo sapiens: 0.008 µmol/min/mg (purified recombinant enzyme) [Rowles 1996]; 0.44 µmol/min/mg (isozyme PDK3, pH 7.3, 30°C) [Baker 2000]; 0.69 µmol/min/mg (isozyme PDK2, pH 7.3, 30°C) [Baker 2000]; activity depends on the buffer system, the reduction status of the lipoyl groups and on the serine phosphorylation site of the E1 subunit of the pyruvate dehydrogenase complex used as substrate [Korotchkina 2001]; 0.02 µmol/min/mg (about, with E2 bound to E1, 0.2 mM ATP) [Bao 2004]; 0.03 µmol/min/mg (about, with E2 bound to E1 in presence of NADH/NAD+ and acetyl-CoA, 0.2 mM ATP) [Bao 2004]; 0.037 µmol/min/mg (about, with free E2, 0.2 mM ATP) [Bao 2004]; 0.066 µmol/min/mg (about, with free E2 in presence of NADH/NAD+ and acetyl-CoA, 0.2 mM ATP) [Bao 2004]; 0.006 µmol/min/mg (PDK3 activity with E1) [Korotchkina 2004]; 0.064 µmol/min/mg (PDK3 activity with reconstituted PDC) [Korotchkina 2004]; PDK activity in different dietary states [Turvey 2005]
Function in Homo sapiens: physiological function (the mitochondrial pyruvate dehydrogenase complex, PDC, is down-regulated by phosphorylation catalyzed by pyruvate dehydrogenase kinase isoforms) [Li 2009]; metabolism (the mitochondrial pyruvate dehydrogenase complex, PDC, activity is tightly regulated by four members of a family of pyruvate dehydrogenase kinase isoforms, PDK1-4, which phosphorylate and inactivate PDC) [Kukimoto-Niino 2011]; ADP-bound PDK4 has a slightly wider active-site cleft and a more disordered ATP lid compared with AMPPNP-bound PDK4, binding structures of ADP and AMPPNP to isozyme PDK4, detailed overview. The width of the active-site cleft of PDK4 is determined by the location of the Tyr332 side chain [Kukimoto-Niino 2011]; metabolism (p53 negatively regulates transcription of the pyruvate dehydrogenase kinase Pdk2, which negatively regulates the pyruvate dehydrogenase complex. Decreased levels of Pdk2 and P-Pdc in turn promote conversion of pyruvate into acetyl-CoA instead of lactate) [Contractor 2012]; physiological function (Pdk2 is seen as the key control point in conversion of pyruvate to acetyl-CoA reaction because it responds allosterically to rapid local changes in substrate and product: Pdk2-specific activity increases if acetyl-CoA and NADH levels increase, but decreases if pyruvate levels increase. P53-dependent apoptosis requires downregulation of Pdk2, early apoptotic events do not occur unless p53 can downregulate the transcription of Pdk2) [Contractor 2012]; overexpression of lactate dehydrogenase A or PDK1 in the B12 central nervous system cell line confers resistance to amyloid beta, H2O2, and staurosporine. Increased survival in cells overexpressing lactate dehydrogenase A or PDK1, associated with decreased mitochondrial membrane potential [Newington 2012]; physiological function (PDK1 phosphorylates and inhibits pyruvate dehydrogenase, an enzyme responsible for the conversion of pyruvate to acetyl-CoA) [Newington 2012]; malfunction (FOXO1-mediated upregulation of pyruvate dehydrogenase kinase-4 decreases glucose oxidation and impairs right ventricular function in pulmonary hypertension, overview. The bioenergetic impairment and right ventricular dysfunction can be reversed by dichloroacetate) [Piao 2013]; physiological function (expression of PDK4 is regulated by its regulatory transcription factor, FOXO1. FOXO1-mediated upregulation of pyruvate dehydrogenase kinase-4. Pyruvate dehydrogenase kinase is activated in right ventricular hypertrophy, causing an increase in glycolysis relative to glucose oxidation that impairs right ventricular function. Chronic dichloroacetate inhibits FOXO1-induced PDK4 upregulation and restores gluccoe oxidation) [Piao 2013]
Function in Homo sapiens: malfunction (expression of phosphorylation-deficient, catalytic hypomorph PDHK1 mutants in cancer cells leads to decreased cell proliferation under hypoxia and increased oxidative phosphorylation with enhanced mitochondrial utilization of pyruvate, and reduced tumor growth in xenograft nude mice. Cells expressing catalytically less active mPDHK1 mutants, including Y134F and Y239/240F, rely more on oxidative phosphorylation for ATP production and cell proliferation compared to cells with mPDHK1 wild-type) [Hitosugi 2011]; physiological function (tyrosine phosphorylation activates PDHK1 to promote the Warburg effect and tumor growth in cancer cells. Oncogenic FGFR1 is localized in mitochondria in cancer cells, where it phosphorylates PDHK1) [Hitosugi 2011]; malfunction (enzyme inhibition ameliorates the calcification in phosphate-treated vascular smooth muscle cells and aortic rings) [Lee 2015]; physiological function (the enzyme augments the osteogenic differentiation of vascular smooth muscle cells by phosphorylating SMAD1/5/8 via direct interaction, which enhances BMP2 signaling) [Lee 2015]; physiological function (the enzyme regulates hepatitis C virus replication) [Jung 2016]; malfunction (inhibition of isoform PDK1 decreases cell proliferation and induces cell cycle arrest, cell apoptosis and oxidative damage. Isoform PDK1 inhibition in HepG2 and HepG3B cancer cells affects the level of mitochondrial quality control. Analysis of mitochondrial function reveals significantly increased mitochondrial reactive oxygen species and decreased membrane potential. Therefore, glucose metabolism reprogramming by PDK1 inhibition can induce mitochondrial quality control disorders to aggravate mitochondrial stress damage) [Deng 2020]
Expression in Homo sapiens: down-regulated (Pdk2 transcription decreases upon addition of nutlin-3a, nutlin-3a can produce off-target effects, upon reduction of p53, the effect of nutlin-3a upon Pdk2 protein decreases. A histone deacetylase inhibitor, trichostatin A, partially prevents repression of Pdk2 transcription by p53) [Contractor 2012]; up-regulated (cotransfection with plasmids expressing either E2F1 or E2F2 activates Pdk2/luciferase transcription. E2F1 binds less well to the Pdk2 promoter when p53 is induced with zinc) [Contractor 2012]; down-regulated (post-mortem brain extracts from patients with Alzheimer disease exhibit a decrease in PDK1 expression compared with nondemented patients) [Newington 2012]; up-regulated (HIF-1alpha is a heterodimeric transcription factor that regulates cellular adaptation to hypoxia and induces the transcription of pyruvate dehydrogenase kinase 1) [Newington 2012]; up-regulated (FOXO1-mediated 4fold upregulation of pyruvate dehydrogenase kinase-4. Pyruvate dehydrogenase kinase is activated in right ventricular hypertrophy, causing an increase in glycolysis relative to glucose oxidation that impairs right ventricular function. Chronic dichloroacetate inhibits FOXO1-induced PDK4 upregulation and restores gluccoe oxidation) [Piao 2013]; down-regulated (apoptosis-inducing agents such as tumor necrosis factor alpha, C2-ceramide, and linoleic acid suppress PDK4 mRNA levels) [Dlamini 2015]
Localisation in Homo sapiens: mitochondrion [Roche 2003, Tuganova 2005, Bao 2004, Knoechel 2006, Watt 2004, Turvey 2005, Kim 2006, Roche 2007, Klyuyeva 2007, Tso 2006, Zhang 2006, Kato 2007, Newington 2012, Dlamini 2015, Jung 2016]; mitochondrial matrix (BCR-ABL, JAK2, and FLT3 are co-localized with PDHK1) [Hitosugi 2011]

References:
[Rowles 1996] Rowles, J.; Scherer, S.W.; Xi, T.; Majer, M.; Nickle, D.C.; Rommens, J.M.; Popov, K.M.; Harris, R.A.; Riebow, N.L.; et al. Cloning and characterization of PDK4 on 7q21.3 encoding a fourth pyruvate dehydrogenase kinase isoenzyme in human (1996), J. Biol. Chem., 271, 22376-22382.
[Baker 2000] Baker, J.C.; Yan, X.; Peng, T.; Kasten, S.; Roche, T.E. Marked differences between two isoforms of human pyruvate dehydrogenase kinase (2000), J. Biol. Chem., 275, 15773-15781.
[Korotchkina 2001] Korotchkina, L.G.; Patel, M.S. Site specificity of four pyruvate dehydrogenase kinase isoenzymes toward the three phosphorylation sites of human pyruvate dehydrogenase (2001), J. Biol. Chem., 276, 37223-37229.
[Roche 2003] Roche, T.E.; Hiromasa, Y.; Turkan, A.; Gong, X.; Peng, T.; Yan, X.; Kasten, S.A.; Bao, H.; Dong, J. Essential roles of lipoyl domains in the activated function and control of pyruvate dehydrogenase kinases and phosphatase isoform 1 (2003), Eur. J. Biochem., 270, 1050-1056.
[Tuganova 2005] Tuganova, A.; Popov, K.M. Role of protein-protein interactions in the regulation of pyruvate dehydrogenase kinase activity (2005), Biochem. J., 387, 147-153.
[Bao 2004] Bao, H.; Kasten, S.A.; Yan, X.; Roche, T.E. Pyruvate dehydrogenase kinase isoform 2 activity limited and further inhibited by slowing down the rate of dissociation of ADP (2004), Biochemistry, 43, 13432-13441.
[Knoechel 2006] Knoechel, T.R.; Tucker, A.D.; Robinson, C.M.; Phillips, C.; Taylor, W.; Bungay, P.J.; Kasten, S.A.; Roche, T.E.; Brown, D.G. Regulatory roles of the N-terminal domain based on crystal structures of human pyruvate dehydrogenase kinase 2 containing physiological and synthetic ligands (2006), Biochemistry, 45, 402-415.
[Kato 2005] Kato, M.; Chuang, J.L.; Tso, S.C.; Wynn, R.M.; Chuang, D.T. Crystal structure of pyruvate dehydrogenase kinase 3 bound to lipoyl domain 2 of human pyruvate dehydrogenase complex (2005), EMBO J., 24, 1763-1774.
[Abbot 2005] Abbot, E.L.; McCormack, J.G.; Reynet, C.; Hassall, D.G.; Buchan, K.W.; Yeaman, S.J. Diverging regulation of pyruvate dehydrogenase kinase isoform gene expression in cultured human muscle cells (2005), FEBS J., 272, 3004-3014.
[Korotchkina 2004] Korotchkina, L.G.; Sidhu, S.; Patel, M.S. R-lipoic acid inhibits mammalian pyruvate dehydrogenase kinase (2004), Free Radic. Res., 38, 1083-1092.
[Watt 2004] Watt, M.J.; Heigenhauser, G.J.; LeBlanc, P.J.; Inglis, J.G.; Spriet, L.L.; Peters, S.J. Rapid upregulation of pyruvate dehydrogenase kinase activity in human skeletal muscle during prolonged exercise (2004), J. Appl. Physiol., 97, 1261-1267.
[Turvey 2005] Turvey, E.A.; Heigenhauser, G.J.; Parolin, M.; Peters, S.J. Elevated n-3 fatty acids in a high-fat diet attenuate the increase in PDH kinase activity but not PDH activity in human skeletal muscle (2005), J. Appl. Physiol., 98, 350-355.
[Kim 2006] Kim, J.W.; Tchernyshyov, I.; Semenza, G.L.; Dang, C.V. HIF-1-mediated expression of pyruvate dehydrogenase kinase: a metabolic switch required for cellular adaptation to hypoxia (2006), Cell Metab., 3, 177-185.
[Roche 2007] Roche, T.E.; Hiromasa, Y. Pyruvate dehydrogenase kinase regulatory mechanisms and inhibition in treating diabetes, heart ischemia, and cancer (2007), Cell. Mol. Life Sci., 64, 830-849.
[Klyuyeva 2007] Klyuyeva, A.; Tuganova, A.; Popov, K.M. Amino acid residues responsible for the recognition of dichloroacetate by pyruvate dehydrogenase kinase 2 (2007), FEBS Lett., 581, 2988-2992.
[Hiromasa 2006] Hiromasa, Y.; Hu, L.; Roche, T.E. Ligand-induced effects on pyruvate dehydrogenase kinase isoform 2 (2006), J. Biol. Chem., 281, 12568-12579.
[Tso 2006] Tso, S.C.; Kato, M.; Chuang, J.L.; Chuang, D.T. Structural determinants for cross-talk between pyruvate dehydrogenase kinase 3 and lipoyl domain 2 of the human pyruvate dehydrogenase complex (2006), J. Biol. Chem., 281, 27197-27204.
[Zhang 2006] Zhang, Y.; Ma, K.; Sadana, P.; Chowdhury, F.; Gaillard, S.; Wang, F.; McDonnell, D.P.; Unterman, T.G.; Elam, M.B.; Park, E.A. Estrogen-related receptors stimulate pyruvate dehydrogenase kinase isoform 4 gene expression (2006), J. Biol. Chem., 281, 39897-39906.
[Chokkalingam 2007] Chokkalingam, K.; Jewell, K.; Norton, L.; Littlewood, J.; van Loon, L.J.; Mansell, P.; Macdonald, I.A.; Tsintzas, K. High-fat/low-carbohydrate diet reduces insulin-stimulated carbohydrate oxidation but stimulates nonoxidative glucose disposal in humans: An important role for skeletal muscle pyruvate dehydrogenase kinase 4 (2007), J. Clin. Endocrinol. Metab., 92, 284-292.
[Kato 2007] Kato, M.; Li, J.; Chuang, J.L.; Chuang, D.T. Distinct structural mechanisms for inhibition of pyruvate dehydrogenase kinase isoforms by AZD7545, dichloroacetate, and radicicol (2007), Structure, 15, 992-1004.
[Li 2009] Li, J.; Kato, M.; Chuang, D.T. Pivotal role of the C-terminal DW-motif in mediating inhibition of pyruvate dehydrogenase kinase 2 by dichloroacetate (2009), J. Biol. Chem., 284, 34458-34467.
[Kukimoto-Niino 2011] Kukimoto-Niino, M.; Tokmakov, A.; Terada, T.; Ohbayashi, N.; Fujimoto, T.; Gomi, S.; Shiromizu, I.; Kawamoto, M.; Matsusue, T.; Shirouzu, M.; Yokoyama, S. Inhibitor-bound structures of human pyruvate dehydrogenase kinase 4 (2011), Acta Crystallogr. Sect. D, 67, 763-773.
[Contractor 2012] Contractor, T.; Harris, C.R. p53 negatively regulates transcription of the pyruvate dehydrogenase kinase Pdk2 (2012), Cancer Res., 72, 560-567.
[Newington 2012] Newington, J.T.; Rappon, T.; Albers, S.; Wong, D.Y.; Rylett, R.J.; Cumming, R.C. Overexpression of pyruvate dehydrogenase kinase 1 and lactate dehydrogenase A in nerve cells confers resistance to amyloid beta and other toxins by decreasing mitochondrial respiration and reactive oxygen species production (2012), J. Biol. Chem., 287, 37245-37258.
[Piao 2013] Piao, L.; Sidhu, V.K.; Fang, Y.H.; Ryan, J.J.; Parikh, K.S.; Hong, Z.; Toth, P.T.; Morrow, E.; Kutty, S.; Lopaschuk, G.D.; Archer, S.L. FOXO1-mediated upregulation of pyruvate dehydrogenase kinase-4 (PDK4) decreases glucose oxidation and impairs right ventricular function in pulmonary hypertension: therapeutic benefits of dichloroacetate (2013), J. Mol. Med., 91, 333-346.
[Hitosugi 2011] Hitosugi, T.; Fan, J.; Chung, T.W.; Lythgoe, K.; Wang, X.; Xie, J.; Ge, Q.; Gu, T.L.; Polakiewicz, R.D.; Roesel, J.L.; Chen, G.Z.; Boggon, T.J.; Lonial, S.; Fu, H.; Khuri, F.R.; Kang, S.; Chen, J. Tyrosine phosphorylation of mitochondrial pyruvate dehydrogenase kinase 1 is important for cancer metabolism (2011), Mol. Cell, 44, 864-877.
[Dlamini 2015] Dlamini, Z.; Ntlabati, P.; Mbita, Z.; Shoba-Zikhali, L. Pyruvate dehydrogenase kinase 4 (PDK4) could be involved in a regulatory role in apoptosis and a link between apoptosis and insulin resistance (2015), Exp. Mol. Pathol., 98, 574-584.
[Meng 2014] Meng, T.; Zhang, D.; Xie, Z.; Yu, T.; Wu, S.; Wyder, L.; Regenass, U.; Hilpert, K.; Huang, M.; Geng, M.; Shen, J. Discovery and optimization of 4,5-diarylisoxazoles as potent dual inhibitors of pyruvate dehydrogenase kinase and heat shock protein 90 (2014), J. Med. Chem., 57, 9832-9843.
[Lee 2015] Lee, S.J.; Jeong, J.Y.; Oh, C.J.; Park, S.; Kim, J.Y.; Kim, H.J.; Doo Kim, N.; Choi, Y.K.; Do, J.Y.; Go, Y.; Ha, C.M.; Ha, C.M.; Choi, J.Y.; Huh, S.; Ho Jeoung, N.; Lee, K.U.; Choi, H.S.; Wang, Y.; Park, K.G.; Harris, R.A.; Lee, I.K. Pyruvate dehydrogenase kinase 4 promotes vascular calcification via SMAD1/5/8 phosphorylation (2015), Sci. Rep., 5, 16577.
[Jung 2016] Jung, G.S.; Jeon, J.H.; Choi, Y.K.; Jang, S.Y.; Park, S.Y.; Kim, S.W.; Byun, J.K.; Kim, M.K.; Lee, S.; Shin, E.C.; Lee, I.K.; Kang, Y.N.; Park, K.G. Pyruvate dehydrogenase kinase regulates hepatitis C virus replication (2016), Sci. Rep., 6, 30846.
[Guo 2019] Guo, F.; Zhao, S.; Li, X. Discovery of novel pyruvate dehydrogenase kinases inhibitors by screening of an in-house small molecule library for anti-lung cancer therapeutics (2019), Bioorg. Med. Chem. Lett., 29, 291-296 .
[Deng 2020] Deng, X.; Wang, Q.; Cheng, M.; Chen, Y.; Yan, X.; Guo, R.; Sun, L.; Li, Y.; Liu, Y. Pyruvate dehydrogenase kinase 1 interferes with glucose metabolism reprogramming and mitochondrial quality control to aggravate stress damage in cancer (2020), J. Cancer, 11, 962-973 .